iron protoporphyrin IX
Equus caballus, Comparative Toxicogenomics Database, MeSH C448299

Interactions in context:
- FTL protein binds to and affects the metabolism of iron protoporphyrin IX (PMID 16781777)
